Kinetic measurements of one enzymatic reaction
Ideonella dechloratans: chlorite O2-lyase (EC 1.13.11.49), cld (Q9F437). Source: Chlorite dismutase from Ideonella dechloratans (PMID 11472023).
  reverse direction; cofactor Heme; rate law Michaelis-Menten; pH 7, 25 °C; concentration(Chlorite) 0.0002 to 0.0015 M, kcat/Km(Chlorite) 6.9e+06 M^-1 s^-1, Km(Chlorite) 0.00026 ± 7e-05 M, Vmax 0.07167 ± 0.006667 mol s^-1 g^-1, kcat 1800 s^-1

Reaction: Cl- + O2 <-> Chlorite (SABIO-RK)
KEGG Reaction: R05721
MetaNetX Reaction: MNXR149289
Rhea Reaction: 21407 21404 21405 21406
MetaCyc Reaction: 1.13.11.49-RXN